Fenoldopam
Mus musculus, Comparative Toxicogenomics Database, MeSH D018818

Fenoldopam results in increased activity of protein:
- Taar1 (PMID 19725810)

Interactions in context:
- [Fenoldopam results in increased activity of TAAR1 protein] which results in increased abundance of Cyclic AMP (PMID 19725810)
